gadolinium chloride
Canis lupus familiaris, Comparative Toxicogenomics Database, MeSH C038958

Effects on cell and tissue processes:
- [gadolinium chloride results in decreased regulation of vascular associated smooth muscle cell membrane depolarization] which results in decreased positive regulation of membrane depolarization, in Mesenteric Veins, Muscle, Smooth, Vascular (PMID 15958164)
- gadolinium chloride results in decreased regulation of vascular associated smooth muscle cell membrane depolarization, in Mesenteric Veins, Muscle, Smooth, Vascular (PMID 15958164)
